Possible Homo sapiens genes, matched automatically to the figure's text: ANKRD2, EMP2, MFAP1, BRAP, NT5C2

Caption: Diagram of the riboflavin biosynthetic pathway. The genes manipulated in this work are indicated in bold. Dashed lines indicate multistep reactions. Ribu5P ribulose-5-phosphate; ribo5P ribose-5-phosphate; DARPP 2,5-diamino-6-ribosylamino-4(3H)-pyrimidinedione phosphate; DArPP 2,5-diamino-6-ribitylamino-4-(3H)-pyrimidinedione-5′-phosphate; ArPP 5-amino-6-ribitylamino-2,4-(1H,3H)-pyrimidinedione-5′-phosphate; ArP 5-amino-6-ribitylamino-2,4-(1H,3H)-pyrimidinedione; DHBP 3,4-dihydroxy-2-butanone-4-phosphate; DRL 6,7-dimethyl-8-ribityl-lumazine
Paper: Metabolic engineering of riboflavin production in Ashbya gossypii through pathway optimization. Rodrigo Ledesma-Amaro, et al. Microb Cell Fact. 2015;14:163. PMC4605130, F1
Pathway figure: Diagram of the riboflavin biosynthetic pathway
